Ligand: AtCDC48C
Organism: Arabidopsis thaliana

Receptors in cell-cell communication lists:
ABCB19 (ABC transporter B family member 19): listed by PlantPhoneDB; from STRING
AT1G24140: listed by PlantPhoneDB; from STRING
AT1G59970: listed by PlantPhoneDB; from STRING
AT2G45040: listed by PlantPhoneDB; from STRING
AT4G16640: listed by PlantPhoneDB; from STRING
AT5G12110: listed by PlantPhoneDB; from plant.MAP
CDC48: listed by PlantPhoneDB; from STRING
DEK1 (Calpain-type cysteine protease DEK1): listed by PlantPhoneDB; from STRING
GRF6 (14-3-3-like protein G-BOX factor 14 lambda): listed by PlantPhoneDB; from plant.MAP
HEXO3 (Beta-hexosaminidase 3): listed by PlantPhoneDB; from STRING
MMP: listed by PlantPhoneDB; from STRING
RSR4: listed by PlantPhoneDB; from plant.MAP